LRRC42 (Homo sapiens): relations recorded in Comparative Toxicogenomics Database
Pathway Commons computed the links between genes from records about chemicals. Many just mean that two genes share a chemical or a treatment in the cited papers.

LRRC42 has its expression controlled by INS [PMID 28628672].
LRRC42 is affected by 3-isobutyl-1-methyl-7H-xanthine [PMID 28628672]; 5-aza-2'-deoxycytidine [PMID 23300844]; Aflatoxin B2 alpha [PMID 30157460]; acrylamide [PMID 28959563, 32763439]; aflatoxin B1 [PMID 30157460]; all-trans-retinoic acid [PMID 33167477]; benzo[a]pyrene [PMID 30157460]; benzo[e]pyrene [PMID 30157460]; bisphenol A [PMID 21786754, 22574217, 28628672]; butanal [PMID 26079696]; cisplatin [PMID 23300844, 27594783]; cobalt dichloride [PMID 19376846]; cyclosporin A [PMID 25562108]; dexamethasone [PMID 28628672]; indometacin [PMID 28628672]; methapyrilene [PMID 30157460]; methylarsonous acid [PMID 24625837]; valproic acid [PMID 25979313, 29154799].